# INIP-INTS3-NABP2 complex

Organism: Homo sapiens
Source: CORUM
Cell line: HEK293 cells
Purification: anti tag coimmunoprecipitation; molecular sieving
Reference: PMID 19605351

NABP1 and NABP2 form two separate complexes with similar structures, and both are required for efficient homologous recombination dependent repair of DNA double strand breaks (DSBs) and ataxia telangiectasia-mutated (ATM)-dependent signaling pathways. NABP complexes are also required for cellular resistance to ionizing radiation.

Subunits (3):
- INTS3 (integrator complex subunit 3): Integrator complex subunit 3
- NABP2 (nucleic acid binding protein 2): SOSS complex subunit B1
- INIP (INTS3 and NABP interacting protein): SOSS complex subunit C

Synonyms: SSB1-INTS3-SSBIP1 complex
Functions: double-strand break repair via homologous recombination; nucleus; signal transduction; response to ionizing radiation
